Complex: CLR4 E3 ubiquitin ligase/methyltransferase complex
Organism: Schizosaccharomyces pombe 972h-
Complex Portal accession: CPX-9241
Also called: CLR4 methyltransferase complex; CLRC complex

Multi-enzyme complex required for heterochromatin assembly by RNAi. rik1, pcu4, pip1, and raf1 form an active E3 ubiquitin ligase. The pip1 pprotein referentially ubiquitylates H3K14. This H3 ubiquitination promotes clr4 methylation of H3K9. Methylated H3K9 acts as a specific tag for epigenetic transcriptional repression by recruiting swi6 (P40381), leading to transcriptional silencing within centromeric heterochromatin, telomeres, ribosomal DNA repeats, and the silent mating-type region

Properties: The 8-bladed beta-propeller WD repeat protein raf1 acts as target recognition and substrate specificity factor for the ubiquitin ligase element of the CLRC complex.

Gene Ontology: CLRC complex (GO:0043494); histone H3K14 ubiquitin ligase activity (GO:0140851); pericentric heterochromatin (GO:0005721); histone H3K9 methyltransferase activity (GO:0046974); siRNA-mediated pericentric heterochromatin formation (GO:0140727)

Components:
- zinc(2+) (CHEBI:29105), 4 copies
- S-adenosyl-L-methionine zwitterion (CHEBI:59789)
- rbx1 (E3 ubiquitin-protein ligase rbx1, UniProt O13959)
- pcu4 (Cullin-4, UniProt O14122)
- clr4 (Histone-lysine N-methyltransferase, H3 lysine-9 specific, UniProt O60016), 1 copy
- raf2 (Rik1-associated factor 2, UniProt O74560)
- raf1 (Rik1-associated factor 1, UniProt O74910)
- rik1 (Chromatin modification-related protein rik1, UniProt Q10426)

EC: 2.1.1.367, 2.1.1.355, 2.1.1.366, 2.3.2.27
Rhea reactions: RHEA:60276, RHEA:60284, RHEA:60288, RHEA:60280
Evidence: biological system reconstruction evidence based on inference from background scientific knowledge used in manual assertion (ECO:0005547)
References: PMID 16024659, PMID 24449894, PMID 38181050, PMID 16127433